Regulated entity: SLC1A1
Type: protein
Organism: Homo sapiens
Identifier: P43005
Protein name: Excitatory amino acid transporter 3

Curated causal relations that act on it:
- CAV1 (Caveolin-1) down-regulates the activity of SLC1A1 by binding.
  Evidence (PMID 26690923; Homo sapiens, neuron): EAAT3 has previously been shown to form complexes with caveolin-1, a major component of caveolae, which participate in the regulation of transport proteins. The present study explored the impact of caveolin-1 on electrogenic transport by excitatory amino acid transporter isoforms EAAT1-4. caveolin-1 is a powerful negative regulator of the excitatory glutamate transporters EAAT1, EAAT2, EAAT3, and EAAT4. Caveolin-1 has been shown to form complexes with the excitatory amino acid transporter EAAT3 (EAAC1) (Gonzalez et al. 2007) and may thus modify the EAAT isoforms by direct interaction with the carriers.